Organism: Homo sapiens

Receptors in cell-cell communication lists:
KIR3DL1 (Killer cell immunoglobulin-like receptor 3DL1): listed by NicheNet v2

Ligand: TREML1
Protein name: Trem-like transcript 1 protein